Tricetin (cpd07081) in ModelSEED biochemistry

formula C15H9O7, charge -1, mass 302.0; SMILES O=c1cc(-c2cc(O)c(O)c(O)c2)oc2cc([O-])cc(O)c12; InChIKey ARSRJFRKVXALTF-UHFFFAOYSA-M

Synonyms: 5,7,3',4',5'-Pentahydroxyflavone; 5,7,3',4',5'-pentahydroxyflavone; 5-hydroxy-4-oxo-2-(3,4,5-trihydroxyphenyl)-4H-chromen-7-olate; tricetin 7-olate; tricetin anion

KEGG C10192; MetaCyc CPD-12570; ChEBI 60045

Formed in:
- O2 + 2-Oxoglutarate + Dihydrotricetin => H2O + CO2 + Succinate + H+ + Tricetin (rxn04406, EC 1.14.11.22)
- 2 NADPH + 2 O2 + 2 H+ + Apigenin => 2 NADP + Tricetin (rxn04414, EC 1.14.13.88)
- 2 NADPH + 2 O2 + 2 H+ + Apigenin => 2 H2O + 2 NADP + Tricetin (rxn07116, EC 1.14.13.88)
- NADPH + O2 + H+ + Luteolin => H2O + NADP + Tricetin (rxn40109)
Consumed in:
- 2 S-Adenosyl-L-methionine + Tricetin <=> 2 S-Adenosyl-homocysteine + 2 H+ + Tricin (rxn16453, EC 2.1.1.175)
- S-Adenosyl-L-methionine + Tricetin <=> S-Adenosyl-homocysteine + H+ + 3'-O-Methyltricetin (rxn16454, EC 2.1.1.-, 2.1.1.169)
- 3 S-Adenosyl-L-methionine + Tricetin <=> 3 S-Adenosyl-homocysteine + 3 H+ + 3',4',5'-O-Trimethyltricetin (rxn16523, EC 2.1.1.169)